# hsa-miR-6861-3p

Organism: Homo sapiens
Source: miRTarBase
Content: experimentally tested microRNA to target interactions; genes are those of the organism named

Weak evidence from HITS-CLIP, PMID 19536157 (5):
- TM4SF18 (transmembrane 4 L six family member 18)
- INF2 (inverted formin 2)
- SIGLEC10 (sialic acid binding Ig like lectin 10)
- ABL2 (ABL proto-oncogene 2, non-receptor tyrosine kinase)
- BACE2 (beta-secretase 2)

Weak evidence from HITS-CLIP, PMID 23824327 (7):
- CNBP (CCHC-type zinc finger nucleic acid binding protein)
- PYCR3 (pyrroline-5-carboxylate reductase 3)
- SAMD12 (sterile alpha motif domain containing 12)
- KIAA1549 (KIAA1549)
- SPATA13 (spermatogenesis associated 13)
- NEK9 (NIMA related kinase 9)
- AKIRIN1 (akirin 1)

Weak evidence from HITS-CLIP, PMID 24906430 (1):
- UBN2 (ubinuclein 2)

Weak evidence from HITS-CLIP, PMID 28735896 (1):
AKR1A1

Weak evidence from PAR-CLIP, PMID 20371350 (3):
- BRPF3 (bromodomain and PHD finger containing 3)
- RCC2 (regulator of chromosome condensation 2)
- SURF6 (surfeit 6)

Weak evidence from PAR-CLIP, PMID 21572407 (2):
MAT2A, MAZ

Weak evidence from PAR-CLIP, PMID 22012620 (6):
PPP6R1, SOD2, CYP20A1, PDZD8, BTG2, SPA17

Weak evidence from PAR-CLIP, PMID 23592263 (5):
- HDLBP (high density lipoprotein binding protein)
- ARL5C (ARF like GTPase 5C)
- BUB3 (BUB3 mitotic checkpoint protein)
- IGF1R (insulin like growth factor 1 receptor)
- TMEM239 (transmembrane protein 239)

Weak evidence from PAR-CLIP, PMID 26701625 (3):
- FOSL1 (FOS like 1, AP-1 transcription factor subunit)
- KLF16 (KLF transcription factor 16)
- WDR45B (WD repeat domain 45B)

Weak evidence from PAR-CLIP, PMID 27292025 (2):
PPP1R11, MYO18A
